Drug: Sacituzumab govitecan (USAN/INN)
KEGG drug D10985
Also called: Sacituzumab govitecan (genetical recombination) (JAN); Sacituzumab govitecan-hziy; Trodelvy (TN)

## Properties
- Type: Antibody-drug conjugate

## Efficacy
- Antineoplastic, Anti-TROP2 antibody, Topoisomerase I inhibitor

## Diseases
- Breast cancer (triple negative)

## Targets
- TACSTD2 (TROP2)
- TOP1

## Metabolism
- Enzyme: UGT1A1

## Class
- Metabolizing enzyme substrate
- DG02924  UGT substrate
- DG03183  UGT1A1 substrate

## Classification
- Anatomical Therapeutic Chemical (ATC) classification > L ANTINEOPLASTIC AND IMMUNOMODULATING AGENTS > L01 ANTINEOPLASTIC AGENTS > L01F MONOCLONAL ANTIBODIES AND ANTIBODY DRUG CONJUGATES > L01FX Other monoclonal antibodies and antibody drug conjugates > L01FX17 Sacituzumab govitecan
- USP drug classification > Antineoplastics > Monoclonal Antibody/Antibody-Drug Conjugate > Anti-Trop2 Antibodies > Sacituzumab Govitecan
- Therapeutic category of drugs in Japan > 4  Agents affecting cellular function > 42  Antineoplastics > 429  Miscellaneous > 4291  Other Antitumors
- Drug groups > Metabolizing enzyme substrate > DG02924  UGT substrate > DG03183  UGT1A1 substrate
- Target-based classification of drugs > Cell surface molecules and ligands > Other cell surface molecules > Other > TACSTD2 (TROP2)
- Target-based classification of drugs > Enzymes > Isomerases (EC5) > DNA topoisomerase > TOP1
- New drug approvals in the USA [br08319.html] > New molecular entities and new therapeutic biological products
- New drug approvals in Europe [br08329.html] > European public assessment reports (EPAR) authorised medicine
- New drug approvals in Japan [br08318.html] > Drugs with new active ingredients
- New drug approvals in the USA, Europe and Japan [br08328.html] > Approval dates by FDA, EMA and PMDA
- Drug metabolizing enzymes and transporters [br08309.html] > Drug metabolizing enzymes
- Pharmacogenomic biomarkers [br08341.html] > Somatic variations in targeted cancer therapies
- Pharmacogenomic biomarkers [br08341.html] > Polymorphisms and mutations affecting drug response

## Comment
- Therapeutic category: 4291
- ATC code: L01FX17
- Product: D10985<JP/US>

## Cross-references
- CAS: 1491917-83-9
- PubChem: 350078336
